Relations of Homo sapiens GNPAT in Comparative Toxicogenomics Database, through Pathway Commons
Pathway Commons computed the links between genes from records about chemicals. Many just mean that two genes share a chemical or a treatment in the cited papers.

GNPAT has its state changed by AQP7 [PMID 11972053, 32406909]; AQP9 [PMID 11972053, 19341753, 32406909]; AS3MT [PMID 28537708, 32406909]; CTSL [PMID 23968587, 32406909]; GSTO1 [PMID 16930657, 32406909]; PNP [PMID 12928150, 19248796, 32406909]; SLCO1B1 [PMID 16479312, 32406909].
GNPAT is affected by Bisphenol B [PMID 34186270]; N(alpha)-methyl-L-tryptophan [PMID 31054353]; acrolein [PMID 32699268]; aflatoxin B1 [PMID 27153756]; alpha-pinene [PMID 32699268]; arsenite(3-) [PMID 32406909]; benzo[a]pyrene [PMID 27901495]; benzo[e]pyrene [PMID 30157460]; bisphenol F [PMID 34186270]; cadmium atom [PMID 35301059]; caffeine [PMID 35688186]; copper(II) sulfate [PMID 19549813]; cortisol [PMID 25763180]; cyclosporin A [PMID 25562108]; dicrotophos [PMID 28302478]; hydralazine [PMID 17183730]; isotretinoin [PMID 20436886]; ivermectin [PMID 32959892]; lead(0) [PMID 28903495]; lithium chloride [PMID 23527032]; menadione [PMID 20044591]; methapyrilene [PMID 30157460]; mifepristone [PMID 25763180]; ozone [PMID 32699268]; paracetamol [PMID 17585979, 21420995].
GNPAT is affected by temozolomide [PMID 31758290]; valproic acid [PMID 17183730]; volatile organic compound [PMID 32699268].
GNPAT is in a complex with G3BP1.